Malate synthase A (aceB, b4014, UniProt P08997); also called MSA

Organism: Escherichia coli K-12 MG1655
EC: 2.3.3.9
Location: Cytoplasm
General function: Involved in catalytic activity
Specific function: Acetyl-CoA + H(2)O + glyoxylate = (S)-malate + CoA

Pathways:
Glyoxylate and dicarboxylate metabolism (ec00630); Metabolic pathways (eco01100); Microbial metabolism in diverse environments (ec01120); Pyruvate metabolism (ec00620)

Metabolites:
Acetyl-CoA; Coenzyme A; Glyoxylic acid; Hydrogen ion; L-Malic acid; Water

Gene Ontology:
Function: catalytic activity; malate synthase activity; transferase activity; transferase activity, transferring acyl groups; transferase activity, transferring acyl groups, acyl groups converted into alkyl on transfer
Process: carbohydrate metabolic process; cellular carbohydrate metabolic process; glyoxylate cycle; metabolic process; primary metabolic process

References:
PMID 8265357, PMID 9278503, PMID 3060852, PMID 3050899, PMID 16738553